MNXR109115: 15-cis-phytoene:plastoquinone oxidoreductase

Reaction: Reduced acceptor (MNXM1102419) + all-trans-phytofluene (MNXM1364456) = all-trans-phytoene (MNXM1370263) + Acceptor (MNXM8975)
Not balanced or not checked.
Compounds:
- Reduced acceptor (MNXM1102419; keggC:C00030)
- all-trans-phytofluene (MNXM1364456; chebi:28129), C40H62, charge 0, SMILES CC(C)=CCC/C(C)=C/CC/C(C)=C/C=C/C(C)=C/C=C/C=C(\C)CC/C=C(\C)CC/C=C(\C)CCC=C(C)C
- all-trans-phytoene (MNXM1370263; chebi:8191), C40H64, charge 0, SMILES CC(C)=CCC/C(C)=C/CC/C(C)=C/CC/C(C)=C/C=C/C=C(\C)CC/C=C(\C)CC/C=C(\C)CCC=C(C)C
- Acceptor (MNXM8975; keggC:C00028)
EC numbers: 1.3.5.5 (15-cis-phytoene desaturase)

The same reaction in each source database:
- KEGG R04786 (15-cis-phytoene:plastoquinone oxidoreductase): all-trans-Phytoene + Acceptor <=> all-trans-Phytofluene + Reduced acceptor
